Organism: Arabidopsis thaliana
Source: AraCyc 15.0

Reaction steps:
1. salicylate + UDP-α-D-glucose => salicylate 2-O-β-D-glucoside + UDP + H+ (EC 2.4.1)
   enzyme: salicylate glucosyltransferase (glucoside-forming), encoded by UGT74F1 (AT2G43840.2); Km salicylate 230 µM; evidence: experimental, PMID 11641410, 18248508. Note: According to [PMID 11641410], the KM for salicylate is 0.23 mM and the kcat / KM is 1.68 mM^-1 s^-1.
   enzyme: AT2G43840.1, encoded by AT2G43840.1; evidence: computational
   enzyme: salicylate glucosyltransferase (glucoside-forming), encoded by UGT74F2 (AT2G43820.1); Km UDP-D-glucose 310 µM, salicylate 190 µM; evidence: experimental, PMID 17085977, 11641410, 18248508. Note: According to [PMID 17085977], when the substrate is salicylate, the KM for salicylate is 0.19 mM, the Vmax is 0.28 μM/min, the kcat is 0..30 s^-1 and the kcat / KM is 1.58 μM^-1 s^-1. When the substrate is UDP-D-glucose, the KM for UDP-D-glucose is 0.31 mM, the Vmax is 0.26 μM/min, the kcat is 0.28 s^-1 and the kcat / KM is 0.90 μM^-1 s^-1.

Genes (2): UGT74F1, UGT74F2

Pathway name: salicylate glucosides biosynthesis IV

Identifier: PWY-6762
Synonyms: SA glucosides biosynthesis IV; salicylate 2-O-β-D-glucoside biosynthesis; salicylic acid glucosides biosynthesis IV; SAG-β-D-glucoside biosynthesis; salicylic acid 2-O-β-D-glucoside biosynthesis
Pathway class: Salicylate Biosynthesis
Evidence: experimental
References: PMID 20177744, 18248508

Summary:
General Background

Salicylic acid (salicylate; SA) is an aromatic compound commonly found throughout the plant kingdom that is also found in some bacteria.

In plants SA affects numerous biological and physiological processes, including plant defense (via the systematic acquired resistance system [PMID 15283665, 12873532]), allelopathy, flowering, and stomatal movement. Given its important signaling role, plants often chemically modify SA by attaching glycosyl, methyl, or other groups to SA to alters its activity, volatility, or other properties. In particular, salicylate 2-O-β-D-glucoside (SAG) is believed to be more water-soluble than SA, thus enabling it enter the vacuole more easily via an ABC transporter or a H+-antiporter [PMID 15032822, 15871031]. This process may serve to prevent plants from being over-exposed to active SA and/or may enable the storage of this important signaling compound [PMID 18248508]. Notably, in some species, enzymes that perform this glucosylation are up-regulated as levels of SA rise.

About This Pathway

A number of plant species have been shown to catalyze the formation of SAG, such as Nicotiana tabacum (tobacco) [PMID 15871031], Populus (poplar) species and hybrids, [PMID 20177744, 17599371], Brassica napus [PMID 19449088], and Oryza sativa (rice) [PMID 12228500].

SAG may be further modified to produce additional salicylate glucosides that differ between species. For example, 2,5-dihydroxybenzoate 2-O-β-D-glucoside is made by Arabidopsis thaliana col (see salicylate glucosides biosynthesis I) [PMID 18248508].
